iWFL_1372: Glycerophospholipid Metabolism (part 1 of 2)
Organism: Escherichia coli W
246 reactions and 24 genes.

- Dodecanoyl-ACP (n-C12:0ACP) + H+ + Phosphate => Acyl carrier protein + Dodecanoly-phosphate (n-C12:0) in the cytosol. Acyl-(acyl carrier protein):phosphate acyltransferase (C12:0), encoded by acpP and plsX.
- Dodecanoly-phosphate (n-C12:0) + Glycerol 3-phosphate => 1-dodecanoyl-sn-glycerol 3-phosphate + H+ + Phosphate in the cytosol. Acyl-phosphate:glycerol-3-phosphate acyltransferase (C12:0), encoded by ygiH.
- 1-dodecanoyl-sn-glycerol 3-phosphate + Dodecanoyl-ACP (n-C12:0ACP) => Acyl carrier protein + 1,2-didodecanoyl-sn-glycerol 3-phosphate in the cytosol. 1-tetradecanoyl-sn-glycerol 3-phosphate O-acyltransferase (n-C12:0) (EC 2.3.1.51), encoded by plsC.
- CTP + H+ + 1,2-didodecanoyl-sn-glycerol 3-phosphate => CDP-1,2-didodecanoylglycerol + Diphosphate in the cytosol. CDP-diacylglycerol synthetase (n-C12:0) (EC 2.7.7.41), encoded by cdsA.
- CDP-1,2-didodecanoylglycerol + H2O => CMP + 2 H+ + 1,2-didodecanoyl-sn-glycerol 3-phosphate in the cytosol. CDP-Diacylglycerol pyrophostatase (n-C12:0) (EC 3.6.1.26), encoded by cdh.
- H2O + 1,2-didodecanoyl-sn-glycerol 3-phosphate => 1,2-Diacyl-sn-glycerol (didodecanoyl, n-C12:0) + Phosphate in the cytosol. Phosphatidate phosphatase (n-C12:0), encoded by pgpB.
- 1,2-Diacyl-sn-glycerol (didodecanoyl, n-C12:0) + ATP => ADP + H+ + 1,2-didodecanoyl-sn-glycerol 3-phosphate in the cytosol. Diacylglycerol kinase (n-C12:0), encoded by dgkA.
- CDP-1,2-didodecanoylglycerol + Glycerol 3-phosphate => CMP + H+ + Phosphatidylglycerophosphate (didodecanoyl, n-C12:0) in the cytosol. Phosphatidylglycerol synthase (n-C12:0) (EC 2.7.8.5), encoded by pgsA.
- H2O + Phosphatidylglycerophosphate (didodecanoyl, n-C12:0) => Phosphatidylglycerol (didodecanoyl, n-C12:0) + Phosphate in the cytosol. Phosphatidylglycerol phosphate phosphatase (n-C14:0) (EC 3.1.3.27), encoded by pgpB or pgpA.
- 2-Acyl-sn-glycero-3-phosphoethanolamine (n-C12:0) + Phosphatidylglycerol (didodecanoyl, n-C12:0) => Acyl phosphatidylglycerol (n-C12:0) + Sn-Glycero-3-phosphoethanolamine in the cytosol. Lysophospholipase L2 (acyltransferase, 2-acyl-glycerophosphoethanolamine, n-C12:0), encoded by pldB.
- Sn-Glycero-3-phosphoethanolamine + H2O => Ethanolamine + Glycerol 3-phosphate + H+ in the cytosol. Glycerophosphodiester phosphodiesterase (Glycerophosphoethanolamine) (EC 3.1.4.46, 3.1.4.2), encoded by ugpQ.
- Glycerol 3-phosphate + Tetradecanoyl-phosphate (n-C14:0) => 1-tetradecanoyl-sn-glycerol 3-phosphate + H+ + Phosphate in the cytosol. Acyl-phosphate:glycerol-3-phosphate acyltransferase (C14:0), encoded by ygiH.
- 1-tetradecanoyl-sn-glycerol 3-phosphate + Myristoyl-ACP (n-C14:0ACP) => Acyl carrier protein + 1,2-ditetradecanoyl-sn-glycerol 3-phosphate in the cytosol. 1-tetradecanoyl-sn-glycerol 3-phosphate O-acyltransferase (n-C14:0) (EC 2.3.1.51), encoded by plsC.
- CTP + H+ + 1,2-ditetradecanoyl-sn-glycerol 3-phosphate => CDP-1,2-ditetradecanoylglycerol + Diphosphate in the cytosol. CDP-diacylglycerol synthetase (n-C14:0) (EC 2.7.7.41), encoded by cdsA.
- CDP-1,2-ditetradecanoylglycerol + H2O => CMP + 2 H+ + 1,2-ditetradecanoyl-sn-glycerol 3-phosphate in the cytosol. CDP-Diacylglycerol pyrophostatase (n-C14:0) (EC 3.6.1.26), encoded by cdh.
- H2O + 1,2-ditetradecanoyl-sn-glycerol 3-phosphate => 1,2-Diacyl-sn-glycerol (ditetradecanoyl, n-C14:0) + Phosphate in the cytosol. Phosphatidate phosphatase (n-C14:0), encoded by pgpB.
- 1,2-Diacyl-sn-glycerol (ditetradecanoyl, n-C14:0) + ATP => ADP + H+ + 1,2-ditetradecanoyl-sn-glycerol 3-phosphate in the cytosol. Diacylglycerol kinase (n-C14:0), encoded by dgkA.
- CDP-1,2-ditetradecanoylglycerol + Glycerol 3-phosphate => CMP + H+ + Phosphatidylglycerophosphate (ditetradecanoyl, n-C14:0) in the cytosol. Phosphatidylglycerol synthase (n-C14:0), encoded by pgsA.
- H2O + Phosphatidylglycerophosphate (ditetradecanoyl, n-C14:0) => Phosphatidylglycerol (ditetradecanoyl, n-C14:0) + Phosphate in the cytosol. Phosphatidylglycerol phosphate phosphatase (n-C14:0), encoded by pgpB or pgpA.
- 2-Acyl-sn-glycero-3-phosphoethanolamine (n-C14:0) + Phosphatidylglycerol (ditetradecanoyl, n-C14:0) => Acyl phosphatidylglycerol (n-C14:0) + Sn-Glycero-3-phosphoethanolamine in the cytosol. Lysophospholipase L2 (acyltransferase, 2-acyl-glycerophosphoethanolamine, n-C14:0), encoded by pldB.
- 2-Acyl-sn-glycero-3-phosphoglycerol (n-C14:0) + Phosphatidylglycerol (ditetradecanoyl, n-C14:0) => Acyl phosphatidylglycerol (n-C14:0) + Glycerophosphoglycerol in the cytosol. Lysophospholipase L2 (acyltransferase, 2-acyl-glycerophosphoglycerol, n-C14:0), encoded by pldB.
- Glycerophosphoglycerol + H2O => Glycerol 3-phosphate + Glycerol + H+ in the cytosol. Glycerophosphodiester phosphodiesterase (Glycerophosphoglycerol) (EC 3.1.4.46), encoded by ugpQ.
- Glycerol 3-phosphate + Tetradecanoyl-phosphate (n-C14:1) => 1-tetradec-7-enoyl-sn-glycerol 3-phosphate + H+ + Phosphate in the cytosol. Acyl-phosphate:glycerol-3-phosphate acyltransferase (C14:1), encoded by ygiH.
- 1-tetradec-7-enoyl-sn-glycerol 3-phosphate + Cis-tetradec-7-enoyl-[acyl-carrier protein] (n-C14:1) => Acyl carrier protein + 1,2-ditetradec-7-enoyl-sn-glycerol 3-phosphate in the cytosol. 1-tetradec-7-enoyl-sn-glycerol 3-phosphate O-acyltransferase (n-C14:1) (EC 2.3.1.51), encoded by plsC.
- CTP + H+ + 1,2-ditetradec-7-enoyl-sn-glycerol 3-phosphate => CDP-1,2-ditetradec-7-enoylglycerol + Diphosphate in the cytosol. CDP-diacylglycerol synthetase (n-C14:1) (EC 2.7.7.41), encoded by cdsA.
- CDP-1,2-ditetradec-7-enoylglycerol + H2O => CMP + 2 H+ + 1,2-ditetradec-7-enoyl-sn-glycerol 3-phosphate in the cytosol. CDP-Diacylglycerol pyrophostatase (n-C14:1) (EC 3.6.1.26), encoded by cdh.
- H2O + 1,2-ditetradec-7-enoyl-sn-glycerol 3-phosphate => 1,2-Diacyl-sn-glycerol (ditetradec-7-enoyl, n-C14:1) + Phosphate in the cytosol. Phosphatidate phosphatase (n-C14:1), encoded by pgpB.
- 1,2-Diacyl-sn-glycerol (ditetradec-7-enoyl, n-C14:1) + ATP => ADP + H+ + 1,2-ditetradec-7-enoyl-sn-glycerol 3-phosphate in the cytosol. Diacylglycerol kinase (n-C14:1), encoded by dgkA.
- CDP-1,2-ditetradec-7-enoylglycerol + Glycerol 3-phosphate => CMP + H+ + Phosphatidylglycerophosphate (ditetradec-7-enoyl, n-C14:1) in the cytosol. Phosphatidylglycerol synthase (n-C14:1), encoded by pgsA.
- H2O + Phosphatidylglycerophosphate (ditetradec-7-enoyl, n-C14:1) => Phosphatidylglycerol (ditetradec-7-enoyl, n-C14:1) + Phosphate in the cytosol. Phosphatidylglycerol phosphate phosphatase (n-C14:1), encoded by pgpB or pgpA.
- 2-Acyl-sn-glycero-3-phosphoethanolamine (n-C14:1) + Phosphatidylglycerol (ditetradec-7-enoyl, n-C14:1) => Acyl phosphatidylglycerol (n-C14:1) + Sn-Glycero-3-phosphoethanolamine in the cytosol. Lysophospholipase L2 (acyltransferase, 2-acyl-glycerophosphoethanolamine, n-C14:1), encoded by pldB.
- 2-Acyl-sn-glycero-3-phosphoglycerol (n-C14:1) + Phosphatidylglycerol (ditetradec-7-enoyl, n-C14:1) => Acyl phosphatidylglycerol (n-C14:1) + Glycerophosphoglycerol in the cytosol. Lysophospholipase L2 (acyltransferase, 2-acyl-glycerophosphoglycerol, n-C14:1), encoded by pldB.
- CDP-1,2-ditetradec-7-enoylglycerol + L-Serine => CMP + H+ + Phosphatidylserine (ditetradec-7-enoyl, n-C14:1) in the cytosol. Phosphatidylserine syntase (n-C14:1), encoded by pssA.
- H+ + Phosphatidylserine (ditetradec-7-enoyl, n-C14:1) => CO2 + Phosphatidylethanolamine (ditetradec-7-enoyl, n-C14:1) in the cytosol. Phosphatidylserine decarboxylase (n-C14:1), encoded by psd.
- Glycerol 3-phosphate + Hexadecanoyl-phosphate (n-C16:0) => 1-hexadecanoyl-sn-glycerol 3-phosphate + H+ + Phosphate in the cytosol. Acyl-phosphate:glycerol-3-phosphate acyltransferase (C16:0), encoded by ygiH.
- 1-hexadecanoyl-sn-glycerol 3-phosphate + Palmitoyl-ACP (n-C16:0ACP) => Acyl carrier protein + 1,2-dihexadecanoyl-sn-glycerol 3-phosphate in the cytosol. 1-hexadecanoyl-sn-glycerol 3-phosphate O-acyltransferase (n-C16:0) (EC 2.3.1.51), encoded by plsC.
- CTP + H+ + 1,2-dihexadecanoyl-sn-glycerol 3-phosphate => CDP-1,2-dihexadecanoylglycerol + Diphosphate in the cytosol. CDP-diacylglycerol synthetase (n-C16:0) (EC 2.7.7.41), encoded by cdsA.
- CDP-1,2-dihexadecanoylglycerol + H2O => CMP + 2 H+ + 1,2-dihexadecanoyl-sn-glycerol 3-phosphate in the cytosol. CDP-Diacylglycerol pyrophostatase (n-C16:0) (EC 3.6.1.26), encoded by cdh.
- H2O + 1,2-dihexadecanoyl-sn-glycerol 3-phosphate => 1,2-Diacyl-sn-glycerol (dihexadecanoyl, n-C16:0) + Phosphate in the cytosol. Phosphatidate phosphatase (n-C16:0) (EC 3.1.3.4), encoded by pgpB.
- 1,2-Diacyl-sn-glycerol (dihexadecanoyl, n-C16:0) + ATP => ADP + H+ + 1,2-dihexadecanoyl-sn-glycerol 3-phosphate in the cytosol. Diacylglycerol kinase (n-C16:0) (EC 2.7.1.107), encoded by dgkA.
- CDP-1,2-dihexadecanoylglycerol + Glycerol 3-phosphate => CMP + H+ + Phosphatidylglycerophosphate (dihexadecanoyl, n-C16:0) in the cytosol. Phosphatidylglycerol synthase (n-C16:0) (EC 2.7.8.5), encoded by pgsA.
- H2O + Phosphatidylglycerophosphate (dihexadecanoyl, n-C16:0) => Phosphatidylglycerol (dihexadecanoyl, n-C16:0) + Phosphate in the cytosol. Phosphatidylglycerol phosphate phosphatase (n-C16:0) (EC 3.1.3.27), encoded by pgpA or pgpB.
- 2-Acyl-sn-glycero-3-phosphoethanolamine (n-C16:0) + Phosphatidylglycerol (dihexadecanoyl, n-C16:0) => Acyl phosphatidylglycerol (n-C16:0) + Sn-Glycero-3-phosphoethanolamine in the cytosol. Lysophospholipase L2 (acyltransferase, 2-acyl-glycerophosphoethanolamine, n-C16:0), encoded by pldB.
- 2-Acyl-sn-glycero-3-phosphoglycerol (n-C16:0) + Phosphatidylglycerol (dihexadecanoyl, n-C16:0) => Acyl phosphatidylglycerol (n-C16:0) + Glycerophosphoglycerol in the cytosol. Lysophospholipase L2 (acyltransferase, 2-acyl-glycerophosphoglycerol, n-C16:0), encoded by pldB.
- CDP-1,2-dihexadecanoylglycerol + L-Serine => CMP + H+ + Phosphatidylserine (dihexadecanoyl, n-C16:0) in the cytosol. Phosphatidylserine syntase (n-C16:0) (EC 2.7.8.8), encoded by pssA.
- H+ + Phosphatidylserine (dihexadecanoyl, n-C16:0) => CO2 + Phosphatidylethanolamine (dihexadecanoyl, n-C16:0) in the cytosol. Phosphatidylserine decarboxylase (n-C16:0) (EC 4.1.1.65), encoded by psd.
- Glycerol 3-phosphate + Hexadecanoyl-phosphate (n-C16:1) => 1-hexadec-9-enoyl-sn-glycerol 3-phosphate + H+ + Phosphate in the cytosol. Acyl-phosphate:glycerol-3-phosphate acyltransferase (C16:1), encoded by ygiH.
- 1-hexadec-9-enoyl-sn-glycerol 3-phosphate + Cis-hexadec-9-enoyl-[acyl-carrier protein] (n-C16:1) => Acyl carrier protein + 1,2-dihexadec-9-enoyl-sn-glycerol 3-phosphate in the cytosol. 1-hexadec-7-enoyl-sn-glycerol 3-phosphate O-acyltransferase (n-C16:1) (EC 2.3.1.51), encoded by plsC.
- CTP + H+ + 1,2-dihexadec-9-enoyl-sn-glycerol 3-phosphate => CDP-1,2-dihexadec-9-enoylglycerol + Diphosphate in the cytosol. CDP-diacylglycerol synthetase (n-C16:1) (EC 2.7.7.41), encoded by cdsA.
- CDP-1,2-dihexadec-9-enoylglycerol + H2O => CMP + 2 H+ + 1,2-dihexadec-9-enoyl-sn-glycerol 3-phosphate in the cytosol. CDP-Diacylglycerol pyrophostatase (n-C16:1) (EC 3.6.1.26), encoded by cdh.
- H2O + 1,2-dihexadec-9-enoyl-sn-glycerol 3-phosphate => 1,2-Diacyl-sn-glycerol (dihexadec-9-enoyl, n-C16:1) + Phosphate in the cytosol. Phosphatidate phosphatase (n-C16:1), encoded by pgpB.
- 1,2-Diacyl-sn-glycerol (dihexadec-9-enoyl, n-C16:1) + ATP => ADP + H+ + 1,2-dihexadec-9-enoyl-sn-glycerol 3-phosphate in the cytosol. Diacylglycerol kinase (n-C16:1), encoded by dgkA.
- CDP-1,2-dihexadec-9-enoylglycerol + Glycerol 3-phosphate => CMP + H+ + Phosphatidylglycerophosphate (dihexadec-9-enoyl, n-C16:1) in the cytosol. Phosphatidylglycerol synthase (n-C16:1) (EC 2.7.8.5), encoded by pgsA.
- H2O + Phosphatidylglycerophosphate (dihexadec-9-enoyl, n-C16:1) => Phosphatidylglycerol (dihexadec-9-enoyl, n-C16:1) + Phosphate in the cytosol. Phosphatidylglycerol phosphate phosphatase (n-C16:1) (EC 3.1.3.27), encoded by pgpB or pgpA.
- 2 S-Adenosyl-L-methionine + Phosphatidylglycerol (dihexadec-9-enoyl, n-C16:1) => 2 S-Adenosyl-L-homocysteine + Cyclopropane phosphatidylglycerol (dihexadec-9,10-cyclo-anoyl, n-C16:0 cyclo) + 2 H+ in the cytosol. Cyclopropane fatty acid synthase (Phosphatidylglycerol, n-C16:0) (EC 2.1.1.79), encoded by cfa.
- 2-Acyl-sn-glycero-3-phosphoethanolamine (n-C16:1) + Phosphatidylglycerol (dihexadec-9-enoyl, n-C16:1) => Acyl phosphatidylglycerol (n-C16:1) + Sn-Glycero-3-phosphoethanolamine in the cytosol. Lysophospholipase L2 (acyltransferase, 2-acyl-glycerophosphoethanolamine, n-C16:1), encoded by pldB.
- 2-Acyl-sn-glycero-3-phosphoglycerol (n-C16:1) + Phosphatidylglycerol (dihexadec-9-enoyl, n-C16:1) => Acyl phosphatidylglycerol (n-C16:1) + Glycerophosphoglycerol in the cytosol. Lysophospholipase L2 (acyltransferase, 2-acyl-glycerophosphoglycerol, n-C16:1), encoded by pldB.
- CDP-1,2-dihexadec-9-enoylglycerol + L-Serine => CMP + H+ + Phosphatidylserine (dihexadec-9-enoyl, n-C16:1) in the cytosol. Phosphatidylserine syntase (n-C16:1) (EC 2.7.8.8), encoded by pssA.
- H+ + Phosphatidylserine (dihexadec-9-enoyl, n-C16:1) => CO2 + Phosphatidylethanolamine (dihexadec-9enoyl, n-C16:1) in the cytosol. Phosphatidylserine decarboxylase (n-C16:1) (EC 4.1.1.65), encoded by psd.
- 2 S-Adenosyl-L-methionine + Phosphatidylethanolamine (dihexadec-9enoyl, n-C16:1) => 2 S-Adenosyl-L-homocysteine + Cyclopropane phosphatidylethanolamine (dihexadec-9,10-cyclo-anoyl, n-C16:0 cyclo) + 2 H+ in the cytosol. Cyclopropane fatty acid synthase (Phosphatidylethanolamine, n-C16:0) (EC 2.1.1.79), encoded by cfa.
- Glycerol 3-phosphate + Octadecanoyl-phosphate (n-C18:0) => 1-octadecanoyl-sn-glycerol 3-phosphate + H+ + Phosphate in the cytosol. Acyl-phosphate:glycerol-3-phosphate acyltransferase (C18:0), encoded by ygiH.
- 1-octadecanoyl-sn-glycerol 3-phosphate + Octadecanoyl-ACP (n-C18:0ACP) => Acyl carrier protein + 1,2-dioctadecanoyl-sn-glycerol 3-phosphate in the cytosol. 1-octadecanoyl-sn-glycerol 3-phosphate O-acyltransferase (n-C18:0) (EC 2.3.1.51), encoded by plsC.
- CTP + H+ + 1,2-dioctadecanoyl-sn-glycerol 3-phosphate => CDP-1,2-dioctadecanoylglycerol + Diphosphate in the cytosol. CDP-diacylglycerol synthetase (n-C18:0) (EC 2.7.7.41), encoded by cdsA.
- CDP-1,2-dioctadecanoylglycerol + H2O => CMP + 2 H+ + 1,2-dioctadecanoyl-sn-glycerol 3-phosphate in the cytosol. CDP-Diacylglycerol pyrophostatase (n-C18:0) (EC 3.6.1.26), encoded by cdh.
- H2O + 1,2-dioctadecanoyl-sn-glycerol 3-phosphate => 1,2-Diacyl-sn-glycerol (dioctadecanoyl, n-C18:0) + Phosphate in the cytosol. Phosphatidate phosphatase (n-C18:0), encoded by pgpB.
- 1,2-Diacyl-sn-glycerol (dioctadecanoyl, n-C18:0) + ATP => ADP + H+ + 1,2-dioctadecanoyl-sn-glycerol 3-phosphate in the cytosol. Diacylglycerol kinase (n-C18:0), encoded by dgkA.
- CDP-1,2-dioctadecanoylglycerol + Glycerol 3-phosphate => CMP + H+ + Phosphatidylglycerophosphate (dioctadecanoyl, n-C18:0) in the cytosol. Phosphatidylglycerol synthase (n-C18:0) (EC 2.7.8.5), encoded by pgsA.
- H2O + Phosphatidylglycerophosphate (dioctadecanoyl, n-C18:0) => Phosphatidylglycerol (dioctadecanoyl, n-C18:0) + Phosphate in the cytosol. Phosphatidylglycerol phosphate phosphatase (n-C18:0) (EC 3.1.3.27), encoded by pgpA or pgpB.
- 2-Acyl-sn-glycero-3-phosphoethanolamine (n-C18:0) + Phosphatidylglycerol (dioctadecanoyl, n-C18:0) => Acyl phosphatidylglycerol (n-C18:0) + Sn-Glycero-3-phosphoethanolamine in the cytosol. Lysophospholipase L2 (acyltransferase, 2-acyl-glycerophosphoethanolamine, n-C18:0), encoded by pldB.
- 2-Acyl-sn-glycero-3-phosphoglycerol (n-C18:0) + Phosphatidylglycerol (dioctadecanoyl, n-C18:0) => Acyl phosphatidylglycerol (n-C18:0) + Glycerophosphoglycerol in the cytosol. Lysophospholipase L2 (acyltransferase, 2-acyl-glycerophosphoglycerol, n-C18:0), encoded by pldB.
- CDP-1,2-dioctadecanoylglycerol + L-Serine => CMP + H+ + Phosphatidylserine (dioctadecanoyl, n-C18:0) in the cytosol. Phosphatidylserine syntase (n-C18:0) (EC 2.7.8.8), encoded by pssA.
- H+ + Phosphatidylserine (dioctadecanoyl, n-C18:0) => CO2 + Phosphatidylethanolamine (dioctadecanoyl, n-C18:0) in the cytosol. Phosphatidylserine decarboxylase (n-C18:0) (EC 4.1.1.65), encoded by psd.
- Glycerol 3-phosphate + Octadecanoyl-phosphate (n-C18:1) => 1-octadec-11-enoyl-sn-glycerol 3-phosphate + H+ + Phosphate in the cytosol. Acyl-phosphate:glycerol-3-phosphate acyltransferase (C18:1), encoded by ygiH.
- 1-octadec-11-enoyl-sn-glycerol 3-phosphate + Cis-octadec-11-enoyl-[acyl-carrier protein] (n-C18:1) => Acyl carrier protein + 1,2-dioctadec-11-enoyl-sn-glycerol 3-phosphate in the cytosol. 1-octadec-7-enoyl-sn-glycerol 3-phosphate O-acyltransferase (n-C18:1) (EC 2.3.1.51), encoded by plsC.
- CTP + H+ + 1,2-dioctadec-11-enoyl-sn-glycerol 3-phosphate => CDP-1,2-dioctadec-11-enoylglycerol + Diphosphate in the cytosol. CDP-diacylglycerol synthetase (n-C18:1) (EC 2.7.7.41), encoded by cdsA.
- CDP-1,2-dioctadec-11-enoylglycerol + H2O => CMP + 2 H+ + 1,2-dioctadec-11-enoyl-sn-glycerol 3-phosphate in the cytosol. CDP-Diacylglycerol pyrophostatase (n-C18:1) (EC 3.6.1.26), encoded by cdh.
- H2O + 1,2-dioctadec-11-enoyl-sn-glycerol 3-phosphate => 1,2-Diacyl-sn-glycerol (dioctadec-11-enoyl, n-C18:1) + Phosphate in the cytosol. Phosphatidate phosphatase (n-C18:1), encoded by pgpB.
- 1,2-Diacyl-sn-glycerol (dioctadec-11-enoyl, n-C18:1) + ATP => ADP + H+ + 1,2-dioctadec-11-enoyl-sn-glycerol 3-phosphate in the cytosol. Diacylglycerol kinase (n-C18:1), encoded by dgkA.
- CDP-1,2-dioctadec-11-enoylglycerol + Glycerol 3-phosphate => CMP + H+ + Phosphatidylglycerophosphate (dioctadec-11-enoyl, n-C18:1) in the cytosol. Phosphatidylglycerol synthase (n-C18:1) (EC 2.7.8.5), encoded by pgsA.
- H2O + Phosphatidylglycerophosphate (dioctadec-11-enoyl, n-C18:1) => Phosphatidylglycerol (dioctadec-11-enoyl, n-C18:1) + Phosphate in the cytosol. Phosphatidylglycerol phosphate phosphatase (n-C18:1) (EC 3.1.3.27), encoded by pgpB or pgpA.
- 2 S-Adenosyl-L-methionine + Phosphatidylglycerol (dioctadec-11-enoyl, n-C18:1) => 2 S-Adenosyl-L-homocysteine + Cyclopropane phosphatidylglycerol (dioctadec-11,12-cyclo-anoyl, n-C18:0 cyclo) + 2 H+ in the cytosol. Cyclopropane fatty acid synthase (Phosphatidylglycerol, n-C18:0) (EC 2.1.1.79), encoded by cfa.
- 2-Acyl-sn-glycero-3-phosphoethanolamine (n-C18:1) + Phosphatidylglycerol (dioctadec-11-enoyl, n-C18:1) => Acyl phosphatidylglycerol (n-C18:1) + Sn-Glycero-3-phosphoethanolamine in the cytosol. Lysophospholipase L2 (acyltransferase, 2-acyl-glycerophosphoethanolamine, n-C18:1), encoded by pldB.
- 2-Acyl-sn-glycero-3-phosphoglycerol (n-C18:1) + Phosphatidylglycerol (dioctadec-11-enoyl, n-C18:1) => Acyl phosphatidylglycerol (n-C18:1) + Glycerophosphoglycerol in the cytosol. Lysophospholipase L2 (acyltransferase, 2-acyl-glycerophosphoglycerol, n-C18:1), encoded by pldB.
- CDP-1,2-dioctadec-11-enoylglycerol + L-Serine => CMP + H+ + Phosphatidylserine (dioctadec-11-enoyl, n-C18:1) in the cytosol. Phosphatidylserine syntase (n-C18:1) (EC 2.7.8.8), encoded by pssA.
- H+ + Phosphatidylserine (dioctadec-11-enoyl, n-C18:1) => CO2 + Phosphatidylethanolamine (dioctadec-11-enoyl, n-C18:1) in the cytosol. Phosphatidylserine decarboxylase (n-C18:1) (EC 4.1.1.65), encoded by psd.
- 2 S-Adenosyl-L-methionine + Phosphatidylethanolamine (dioctadec-11-enoyl, n-C18:1) => 2 S-Adenosyl-L-homocysteine + Cyclopropane phosphatidylethanolamine (dioctadec-11,12-cyclo-anoyl, n-C18:0 cyclo) + 2 H+ in the cytosol. Cyclopropane fatty acid synthase (Phosphatidylethanolamine, n-C18:0) (EC 2.1.1.79), encoded by cfa.
- Dodecanoyl-ACP (n-C12:0ACP) + Glycerol 3-phosphate => 1-dodecanoyl-sn-glycerol 3-phosphate + Acyl carrier protein in the cytosol. Glycerol-3-phosphate acyltransferase (C12:0) (EC 2.3.1.15), encoded by acpP and plsB.
- Glycerol 3-phosphate + Myristoyl-ACP (n-C14:0ACP) => 1-tetradecanoyl-sn-glycerol 3-phosphate + Acyl carrier protein in the cytosol. Glycerol-3-phosphate acyltransferase (C14:0) (EC 2.3.1.15), encoded by acpP and plsB.
- Glycerol 3-phosphate + Cis-tetradec-7-enoyl-[acyl-carrier protein] (n-C14:1) => 1-tetradec-7-enoyl-sn-glycerol 3-phosphate + Acyl carrier protein in the cytosol. Glycerol-3-phosphate acyltransferase (C14:1) (EC 2.3.1.15), encoded by acpP and plsB.
- Glycerol 3-phosphate + Palmitoyl-ACP (n-C16:0ACP) => 1-hexadecanoyl-sn-glycerol 3-phosphate + Acyl carrier protein in the cytosol. Glycerol-3-phosphate acyltransferase (C16:0) (EC 2.3.1.15), encoded by acpP and plsB.
- Glycerol 3-phosphate + Cis-hexadec-9-enoyl-[acyl-carrier protein] (n-C16:1) => 1-hexadec-9-enoyl-sn-glycerol 3-phosphate + Acyl carrier protein in the cytosol. Glycerol-3-phosphate acyltransferase (C16:1) (EC 2.3.1.15), encoded by acpP and plsB.
- Glycerol 3-phosphate + Octadecanoyl-ACP (n-C18:0ACP) => 1-octadecanoyl-sn-glycerol 3-phosphate + Acyl carrier protein in the cytosol. Glycerol-3-phosphate acyltransferase (C18:0) (EC 2.3.1.15), encoded by acpP and plsB.
- Glycerol 3-phosphate + Cis-octadec-11-enoyl-[acyl-carrier protein] (n-C18:1) => 1-octadec-11-enoyl-sn-glycerol 3-phosphate + Acyl carrier protein in the cytosol. Glycerol-3-phosphate acyltransferase (C18:1) (EC 2.3.1.15), encoded by acpP and plsB.
- CDP-1,2-ditetradecanoylglycerol + L-Serine => CMP + H+ + Phosphatidylserine (ditetradecanoyl, n-C14:0) in the cytosol. Phosphatidylserine syntase (n-C14:0), encoded by pssA.
- H+ + Phosphatidylserine (ditetradecanoyl, n-C14:0) => CO2 + Phosphatidylethanolamine (ditetradecanoyl, n-C14:0) in the cytosol. Phosphatidylserine decarboxylase (n-C14:0), encoded by psd.
- 2-Acyl-sn-glycero-3-phosphoglycerol (n-C12:0) + Phosphatidylglycerol (didodecanoyl, n-C12:0) => Acyl phosphatidylglycerol (n-C12:0) + Glycerophosphoglycerol in the cytosol. Lysophospholipase L2 (acyltransferase, 2-acyl-glycerophosphoglycerol, n-C12:0), encoded by pldB.
- CDP-1,2-didodecanoylglycerol + L-Serine => CMP + H+ + Phosphatidylserine (didodecanoyl, n-C12:0) in the cytosol. Phosphatidylserine syntase (n-C12:0) (EC 2.7.8.8), encoded by pssA.
- H+ + Phosphatidylserine (didodecanoyl, n-C12:0) => CO2 + Phosphatidylethanolamine (didodecanoyl, n-C12:0) in the cytosol. Phosphatidylserine decarboxylase (n-C12:0) (EC 4.1.1.65), encoded by psd.
- Dodecanoly-phosphate (n-C12:0) + H2O => Dodecanoate (n-C12:0) + 2 H+ + Phosphate in the cytosol. Acylphosphatase (C12:0), encoded by yccX.
- 2-Acyl-sn-glycero-3-phosphoethanolamine (n-C12:0) + ATP + Dodecanoate (n-C12:0) => AMP + Phosphatidylethanolamine (didodecanoyl, n-C12:0) + Diphosphate in the cytosol. 2-acyl-glycerophospho-ethanolamine acyltransferase (n-C12:0), encoded by aas.
- 2-Acyl-sn-glycero-3-phosphoglycerol (n-C12:0) + ATP + Dodecanoate (n-C12:0) => AMP + Phosphatidylglycerol (didodecanoyl, n-C12:0) + Diphosphate in the cytosol. 2-acyl-glycerophospho-glycerol acyltransferase (n-C12:0), encoded by aas.
- H+ + Myristoyl-ACP (n-C14:0ACP) + Phosphate => Acyl carrier protein + Tetradecanoyl-phosphate (n-C14:0) in the cytosol. Acyl-(acyl carrier protein):phosphate acyltransferase (C14:0), encoded by acpP and plsX.
- H2O + Tetradecanoyl-phosphate (n-C14:0) => 2 H+ + Phosphate + Tetradecanoate (n-C14:0) in the cytosol. Acylphosphatase (C14:0), encoded by yccX.
- 2-Acyl-sn-glycero-3-phosphoethanolamine (n-C14:0) + ATP + Tetradecanoate (n-C14:0) => AMP + Phosphatidylethanolamine (ditetradecanoyl, n-C14:0) + Diphosphate in the cytosol. 2-acyl-glycerophospho-ethanolamine acyltransferase (n-C14:0), encoded by aas.
- 2-Acyl-sn-glycero-3-phosphoglycerol (n-C14:0) + ATP + Tetradecanoate (n-C14:0) => AMP + Phosphatidylglycerol (ditetradecanoyl, n-C14:0) + Diphosphate in the cytosol. 2-acyl-glycerophospho-glycerol acyltransferase (n-C14:0), encoded by aas.
- H+ + Phosphate + Cis-tetradec-7-enoyl-[acyl-carrier protein] (n-C14:1) => Acyl carrier protein + Tetradecanoyl-phosphate (n-C14:1) in the cytosol. Acyl-(acyl carrier protein):phosphate acyltransferase (C14:1), encoded by acpP and plsX.
- H2O + Tetradecanoyl-phosphate (n-C14:1) => 2 H+ + Phosphate + Tetradecenoate (n-C14:1) in the cytosol. Acylphosphatase (C14:1), encoded by yccX.
- 2-Acyl-sn-glycero-3-phosphoethanolamine (n-C14:1) + ATP + Tetradecenoate (n-C14:1) => AMP + Phosphatidylethanolamine (ditetradec-7-enoyl, n-C14:1) + Diphosphate in the cytosol. 2-acyl-glycerophospho-ethanolamine acyltransferase (n-C14:1), encoded by aas.
- 2-Acyl-sn-glycero-3-phosphoglycerol (n-C14:1) + ATP + Tetradecenoate (n-C14:1) => AMP + Phosphatidylglycerol (ditetradec-7-enoyl, n-C14:1) + Diphosphate in the cytosol. 2-acyl-glycerophospho-glycerol acyltransferase (n-C14:1), encoded by aas.
- H+ + Palmitoyl-ACP (n-C16:0ACP) + Phosphate => Acyl carrier protein + Hexadecanoyl-phosphate (n-C16:0) in the cytosol. Acyl-(acyl carrier protein):phosphate acyltransferase (C16:0), encoded by acpP and plsX.
- H2O + Hexadecanoyl-phosphate (n-C16:0) => 2 H+ + Hexadecanoate (n-C16:0) + Phosphate in the cytosol. Acylphosphatase (C16:0), encoded by yccX.
- 2-Acyl-sn-glycero-3-phosphoethanolamine (n-C16:0) + ATP + Hexadecanoate (n-C16:0) => AMP + Phosphatidylethanolamine (dihexadecanoyl, n-C16:0) + Diphosphate in the cytosol. 2-acyl-glycerophospho-ethanolamine acyltransferase (n-C16:0) (EC 2.3.1.40), encoded by aas.
- 2-Acyl-sn-glycero-3-phosphoglycerol (n-C16:0) + ATP + Hexadecanoate (n-C16:0) => AMP + Phosphatidylglycerol (dihexadecanoyl, n-C16:0) + Diphosphate in the cytosol. 2-acyl-glycerophospho-glycerol acyltransferase (n-C16:0), encoded by aas.
- H+ + Cis-hexadec-9-enoyl-[acyl-carrier protein] (n-C16:1) + Phosphate => Acyl carrier protein + Hexadecanoyl-phosphate (n-C16:1) in the cytosol. Acyl-(acyl carrier protein):phosphate acyltransferase (C16:1), encoded by acpP and plsX.
- H2O + Hexadecanoyl-phosphate (n-C16:1) => 2 H+ + Hexadecenoate (n-C16:1) + Phosphate in the cytosol. Acylphosphatase (C16:1), encoded by yccX.
- 2-Acyl-sn-glycero-3-phosphoethanolamine (n-C16:1) + ATP + Hexadecenoate (n-C16:1) => AMP + Phosphatidylethanolamine (dihexadec-9enoyl, n-C16:1) + Diphosphate in the cytosol. 2-acyl-glycerophospho-ethanolamine acyltransferase (n-C16:1), encoded by aas.
- 2-Acyl-sn-glycero-3-phosphoglycerol (n-C16:1) + ATP + Hexadecenoate (n-C16:1) => AMP + Phosphatidylglycerol (dihexadec-9-enoyl, n-C16:1) + Diphosphate in the cytosol. 2-acyl-glycerophospho-glycerol acyltransferase (n-C16:1), encoded by aas.
- H+ + Octadecanoyl-ACP (n-C18:0ACP) + Phosphate => Acyl carrier protein + Octadecanoyl-phosphate (n-C18:0) in the cytosol. Acyl-(acyl carrier protein):phosphate acyltransferase (C18:0), encoded by acpP and plsX.
- H2O + Octadecanoyl-phosphate (n-C18:0) => 2 H+ + Octadecanoate (n-C18:0) + Phosphate in the cytosol. Acylphosphatase (C18:0), encoded by yccX.
- 2-Acyl-sn-glycero-3-phosphoethanolamine (n-C18:0) + ATP + Octadecanoate (n-C18:0) => AMP + Phosphatidylethanolamine (dioctadecanoyl, n-C18:0) + Diphosphate in the cytosol. 2-acyl-glycerophospho-ethanolamine acyltransferase (n-C18:0) (EC 2.3.1.40), encoded by aas.
- 2-Acyl-sn-glycero-3-phosphoglycerol (n-C18:0) + ATP + Octadecanoate (n-C18:0) => AMP + Phosphatidylglycerol (dioctadecanoyl, n-C18:0) + Diphosphate in the cytosol. 2-acyl-glycerophospho-glycerol acyltransferase (n-C18:0), encoded by aas.
- H+ + Cis-octadec-11-enoyl-[acyl-carrier protein] (n-C18:1) + Phosphate => Acyl carrier protein + Octadecanoyl-phosphate (n-C18:1) in the cytosol. Acyl-(acyl carrier protein):phosphate acyltransferase (C18:1), encoded by acpP and plsX.
- H2O + Octadecanoyl-phosphate (n-C18:1) => 2 H+ + Octadecenoate (n-C18:1) + Phosphate in the cytosol. Acylphosphatase (C18:1), encoded by yccX.
- 2-Acyl-sn-glycero-3-phosphoethanolamine (n-C18:1) + ATP + Octadecenoate (n-C18:1) => AMP + Phosphatidylethanolamine (dioctadec-11-enoyl, n-C18:1) + Diphosphate in the cytosol. 2-acyl-glycerophospho-ethanolamine acyltransferase (n-C18:1), encoded by aas.